Reaction: 3 NADH + H(+) + 4 O2 + 2 L-arginine = 2 nitric oxide + 2 L-citrulline + 3 NAD(+) + 4 H2O
Mass and charge balanced.

The same reaction in each source database:
- KEGG: 2 L-Arginine + 3 NADH + 3 H+ + 4 Oxygen <=> 2 L-Citrulline + 2 Nitric oxide + 3 NAD+ + 4 H2O
- Rhea: 2 L-arginine + 3 NADH + 4 O2 + H(+) = 2 L-citrulline + 2 nitric oxide + 3 NAD(+) + 4 H2O
- ModelSEED: 3 NADH + 4 O2 + 2 L-Arginine + H+ = 4 H2O + 3 NAD + 2 Citrulline + 2 NO

Names: L-arginine,NADH:oxygen oxidoreductase (nitric-oxide-forming)

Source identifiers: KEGG R10106, Rhea 33943, ModelSEED rxn40007
MetaNetX MNXR191387
